Tretinoin (part 5 of 10)
Mus musculus, Comparative Toxicogenomics Database, MeSH D014212

- [mono-(2-ethylhexyl)phthalate co-treated with Tretinoin] results in decreased expression of H2-EB1 mRNA (PMID 36189433)
- Azacitidine inhibits the reaction [Tretinoin results in increased expression of H2-K1 protein] (PMID 6197180)
- [mono-(2-ethylhexyl)phthalate co-treated with Tretinoin] results in increased expression of H2-Q2 mRNA (PMID 36189433)
- [mono-(2-ethylhexyl)phthalate co-treated with Tretinoin] results in increased expression of H2-Q6 mRNA (PMID 36189433)
- [mono-(2-ethylhexyl)phthalate co-treated with Tretinoin] results in increased expression of H2-Q7 mRNA (PMID 36189433)
- [bisphenol A co-treated with Tretinoin] results in decreased expression of H2-Q9 mRNA (PMID 30951980)
- [bisphenol F co-treated with Tretinoin] results in decreased expression of H2-Q9 mRNA (PMID 30951980)
- [mono-(2-ethylhexyl)phthalate co-treated with Tretinoin] results in increased expression of HAL mRNA (PMID 36189433)
- [mono-(2-ethylhexyl)phthalate co-treated with Tretinoin] results in decreased expression of HAMP2 mRNA (PMID 36189433)
- [mono-(2-ethylhexyl)phthalate co-treated with Tretinoin] results in increased expression of HAO2 mRNA (PMID 36189433)
- [mono-(2-ethylhexyl)phthalate co-treated with Tretinoin] results in decreased expression of HAP1 mRNA (PMID 36189433)
- [mono-(2-ethylhexyl)phthalate co-treated with Tretinoin] results in decreased expression of HAS2 mRNA (PMID 36189433)
- [bisphenol A co-treated with Tretinoin] results in decreased expression of HBEGF mRNA (PMID 30951980)
- [bisphenol F co-treated with Tretinoin] results in decreased expression of HBEGF mRNA (PMID 30951980)
- [bisphenol S co-treated with Tretinoin] results in decreased expression of HBEGF mRNA (PMID 30951980)
- [bisphenol S co-treated with Tretinoin] results in decreased expression of HCN3 mRNA (PMID 30951980)
- Tretinoin affects the reaction [HDAC3 protein binds to NR2C1 promoter] (PMID 17389641)
- [mono-(2-ethylhexyl)phthalate co-treated with Tretinoin] results in decreased expression of HECW1 mRNA (PMID 36189433)
- [mono-(2-ethylhexyl)phthalate co-treated with Tretinoin] results in increased expression of HEPACAM mRNA (PMID 36189433)
- [mono-(2-ethylhexyl)phthalate co-treated with Tretinoin] results in decreased expression of HEPHL1 mRNA (PMID 36189433)
- [mono-(2-ethylhexyl)phthalate co-treated with Tretinoin] results in decreased expression of HES5 mRNA (PMID 36189433)
- [mono-(2-ethylhexyl)phthalate co-treated with Tretinoin] results in decreased expression of HHATL mRNA (PMID 36189433)
- [bisphenol F co-treated with Tretinoin] results in decreased expression of HIC1 mRNA (PMID 30951980)
- [bisphenol S co-treated with Tretinoin] results in decreased expression of HIC1 mRNA (PMID 30951980)
- [mono-(2-ethylhexyl)phthalate co-treated with Tretinoin] results in increased expression of HIC1 mRNA (PMID 36189433)
- [bisphenol A co-treated with Tretinoin] affects the expression of HIST2H2AA2 mRNA (PMID 30951980)
- [bisphenol F co-treated with Tretinoin] results in decreased expression of HIST2H2AA2 mRNA (PMID 30951980)
- [bisphenol S co-treated with Tretinoin] results in decreased expression of HIST2H2AA2 mRNA (PMID 30951980)
- [mono-(2-ethylhexyl)phthalate co-treated with Tretinoin] results in increased expression of HIVEP1 mRNA (PMID 36189433)
- [mono-(2-ethylhexyl)phthalate co-treated with Tretinoin] results in decreased expression of HKDC1 mRNA (PMID 36189433)
- [bisphenol F co-treated with Tretinoin] results in decreased expression of HMCN1 mRNA (PMID 30951980)
- [bisphenol S co-treated with Tretinoin] results in decreased expression of HMCN1 mRNA (PMID 30951980)
- [mono-(2-ethylhexyl)phthalate co-treated with Tretinoin] results in decreased expression of HMCN2 mRNA (PMID 36189433)
- [mono-(2-ethylhexyl)phthalate co-treated with Tretinoin] results in increased expression of HMGA2 mRNA (PMID 36189433)
- [bisphenol A co-treated with Tretinoin] results in decreased expression of HMGA2-PS1 mRNA (PMID 30951980)
- [bisphenol F co-treated with Tretinoin] results in decreased expression of HMGA2-PS1 mRNA (PMID 30951980)
- [mono-(2-ethylhexyl)phthalate co-treated with Tretinoin] results in increased expression of HMGCS2 mRNA (PMID 36189433)
- [bisphenol F co-treated with Tretinoin] results in decreased expression of HMOX1 mRNA (PMID 30951980)
- Tretinoin inhibits the reaction [ginsenoside Rg1 inhibits the reaction [Carbon Tetrachloride results in decreased expression of HMOX1 mRNA]] (PMID 29964319)
- Tretinoin promotes the reaction [Carbon Tetrachloride results in decreased expression of HMOX1 mRNA] (PMID 29964319)
- [mono-(2-ethylhexyl)phthalate co-treated with Tretinoin] results in increased expression of HORMAD1 mRNA (PMID 36189433)
- [mono-(2-ethylhexyl)phthalate co-treated with Tretinoin] results in increased expression of HOTAIRM1 mRNA (PMID 36189433)
- Anisomycin promotes the reaction [Tretinoin results in increased expression of HOXA1 mRNA] (PMID 16038797)
- Dibutyl Phthalate promotes the reaction [Tretinoin results in increased expression of HOXA1 mRNA] (PMID 27532513)
- [mono-(2-ethylhexyl)phthalate co-treated with Tretinoin] results in increased expression of HOXA1 mRNA (PMID 36189433)
- [mono-(2-ethylhexyl)phthalate co-treated with Tretinoin] results in increased expression of HOXA2 mRNA (PMID 36189433)
- [mono-(2-ethylhexyl)phthalate co-treated with Tretinoin] results in increased expression of HOXA3 mRNA (PMID 36189433)
- [mono-(2-ethylhexyl)phthalate co-treated with Tretinoin] results in increased expression of HOXA4 mRNA (PMID 36189433)
- [mono-(2-ethylhexyl)phthalate co-treated with Tretinoin] results in increased expression of HOXA5 mRNA (PMID 36189433)
- [mono-(2-ethylhexyl)phthalate co-treated with Tretinoin] results in increased expression of HOXA6 mRNA (PMID 36189433)
- [bisphenol F co-treated with Tretinoin] results in decreased expression of HOXA7 mRNA (PMID 30951980)
- [mono-(2-ethylhexyl)phthalate co-treated with Tretinoin] results in increased expression of HOXAAS3 mRNA (PMID 36189433)
- [mono-(2-ethylhexyl)phthalate co-treated with Tretinoin] results in increased expression of HOXB1 mRNA (PMID 36189433)
- [mono-(2-ethylhexyl)phthalate co-treated with Tretinoin] results in increased expression of HOXB3 mRNA (PMID 36189433)
- [mono-(2-ethylhexyl)phthalate co-treated with Tretinoin] results in increased expression of HOXB4 mRNA (PMID 36189433)
- [mono-(2-ethylhexyl)phthalate co-treated with Tretinoin] results in increased expression of HOXB5 mRNA (PMID 36189433)
- [bisphenol F co-treated with Tretinoin] results in decreased expression of HOXB5OS mRNA (PMID 30951980)
- [bisphenol S co-treated with Tretinoin] results in decreased expression of HOXB5OS mRNA (PMID 30951980)
- Tretinoin promotes the reaction [YY1 protein binds to HOXD4 promoter] (PMID 16757478)
- [mono-(2-ethylhexyl)phthalate co-treated with Tretinoin] results in increased expression of HPCA mRNA (PMID 36189433)
- [mono-(2-ethylhexyl)phthalate co-treated with Tretinoin] results in increased expression of HRASLS mRNA (PMID 36189433)
- [mono-(2-ethylhexyl)phthalate co-treated with Tretinoin] results in decreased expression of HRH1 mRNA (PMID 36189433)
- [mono-(2-ethylhexyl)phthalate co-treated with Tretinoin] results in decreased expression of HRK mRNA (PMID 36189433)
- [mono-(2-ethylhexyl)phthalate co-treated with Tretinoin] results in decreased expression of HSD11B2 mRNA (PMID 36189433)
- [mono-(2-ethylhexyl)phthalate co-treated with Tretinoin] results in decreased expression of HSD17B1 mRNA (PMID 36189433)
- [mono-(2-ethylhexyl)phthalate co-treated with Tretinoin] results in decreased expression of HSD17B2 mRNA (PMID 36189433)
- [mono-(2-ethylhexyl)phthalate co-treated with Tretinoin] results in decreased expression of HSD17B3 mRNA (PMID 36189433)
- [bisphenol S co-treated with Tretinoin] results in increased expression of HSPA1A mRNA (PMID 30951980)
- [bisphenol F co-treated with Tretinoin] results in decreased expression of HSPB1 mRNA (PMID 30951980)
- [bisphenol S co-treated with Tretinoin] results in decreased expression of HSPB1 mRNA (PMID 30951980)
- [bisphenol F co-treated with Tretinoin] results in decreased expression of HSPG2 mRNA (PMID 30951980)
- [bisphenol S co-treated with Tretinoin] results in decreased expression of HSPG2 mRNA (PMID 30951980)
- [mono-(2-ethylhexyl)phthalate co-treated with Tretinoin] results in decreased expression of HTR1B mRNA (PMID 36189433)
- [mono-(2-ethylhexyl)phthalate co-treated with Tretinoin] results in increased expression of HTR6 mRNA (PMID 36189433)
- [bisphenol S co-treated with Tretinoin] results in decreased expression of HTRA1 mRNA (PMID 30951980)
- [mono-(2-ethylhexyl)phthalate co-treated with Tretinoin] results in decreased expression of HTRA1 mRNA (PMID 36189433)
- [bisphenol F co-treated with Tretinoin] results in decreased expression of HYAL1 mRNA (PMID 30951980)
- [Tretinoin co-treated with Cholecalciferol] results in increased expression of IBSP (PMID 17170073)
- [bisphenol F co-treated with Tretinoin] results in decreased expression of ICAM1 mRNA (PMID 30951980)
- [mono-(2-ethylhexyl)phthalate co-treated with Tretinoin] results in decreased expression of IFI203 mRNA (PMID 36189433)
- [bisphenol A co-treated with Tretinoin] results in decreased expression of IFITM1 mRNA (PMID 30951980)
- [bisphenol S co-treated with Tretinoin] results in decreased expression of IFITM1 mRNA (PMID 30951980)
- [mono-(2-ethylhexyl)phthalate co-treated with Tretinoin] results in decreased expression of IFITM10 mRNA (PMID 36189433)
- [bisphenol F co-treated with Tretinoin] results in decreased expression of IFITM3 mRNA (PMID 30951980)
- [bisphenol F co-treated with Tretinoin] results in decreased expression of IFT70A2 mRNA (PMID 30951980)
- [bisphenol S co-treated with Tretinoin] results in decreased expression of IFT70A2 mRNA (PMID 30951980)
- [bisphenol F co-treated with Tretinoin] results in decreased expression of IGF1 mRNA (PMID 30951980)
- [bisphenol S co-treated with Tretinoin] results in decreased expression of IGF1 mRNA (PMID 30951980)
- [bisphenol F co-treated with Tretinoin] results in decreased expression of IGF2 mRNA (PMID 30951980)
- [bisphenol F co-treated with Tretinoin] results in decreased expression of IGFBP3 mRNA (PMID 30951980)
- [mono-(2-ethylhexyl)phthalate co-treated with Tretinoin] results in increased expression of IGFBP6 mRNA (PMID 36189433)
- [mono-(2-ethylhexyl)phthalate co-treated with Tretinoin] results in decreased expression of IGHA mRNA (PMID 36189433)
- [mono-(2-ethylhexyl)phthalate co-treated with Tretinoin] results in decreased expression of IGHD mRNA (PMID 36189433)
- [mono-(2-ethylhexyl)phthalate co-treated with Tretinoin] results in decreased expression of IGHE mRNA (PMID 36189433)
- [mono-(2-ethylhexyl)phthalate co-treated with Tretinoin] results in decreased expression of IGHM mRNA (PMID 36189433)
- [mono-(2-ethylhexyl)phthalate co-treated with Tretinoin] results in decreased expression of IGLON5 mRNA (PMID 36189433)
- [bisphenol F co-treated with Tretinoin] results in increased expression of IGSF11 mRNA (PMID 30951980)
- [mono-(2-ethylhexyl)phthalate co-treated with Tretinoin] results in increased expression of IHO1 mRNA (PMID 36189433)
- Tretinoin inhibits the reaction [Tetradecanoylphorbol Acetate results in increased expression of IL1A mRNA] (PMID 8435107)
- [mono-(2-ethylhexyl)phthalate co-treated with Tretinoin] results in increased expression of IL1RAPL1 mRNA (PMID 36189433)
- [bisphenol A co-treated with Tretinoin] results in increased expression of IL21R mRNA (PMID 30951980)
- [bisphenol F co-treated with Tretinoin] results in increased expression of IL21R mRNA (PMID 30951980)
- [bisphenol S co-treated with Tretinoin] results in increased expression of IL21R mRNA (PMID 30951980)
- [mono-(2-ethylhexyl)phthalate co-treated with Tretinoin] results in decreased expression of IL22RA1 mRNA (PMID 36189433)
- [mono-(2-ethylhexyl)phthalate co-treated with Tretinoin] results in increased expression of IL27RA mRNA (PMID 36189433)
- [bisphenol S co-treated with Tretinoin] results in decreased expression of IL33 mRNA (PMID 30951980)
- [mono-(2-ethylhexyl)phthalate co-treated with Tretinoin] results in increased expression of IL33 mRNA (PMID 36189433)
- [mono-(2-ethylhexyl)phthalate co-treated with Tretinoin] results in increased expression of IL34 mRNA (PMID 36189433)
- Tretinoin inhibits the reaction [Carbon Tetrachloride results in increased expression of IL6 protein] (PMID 18397230)
- [mono-(2-ethylhexyl)phthalate co-treated with Tretinoin] results in decreased expression of IL9R mRNA (PMID 36189433)
- [bisphenol A co-treated with Tretinoin] results in increased expression of ILDR2 mRNA (PMID 30951980)
- [bisphenol A co-treated with Tretinoin] results in decreased expression of INHBA mRNA (PMID 30951980)
- [bisphenol F co-treated with Tretinoin] results in decreased expression of INHBA mRNA (PMID 30951980)
- [bisphenol S co-treated with Tretinoin] results in decreased expression of INHBA mRNA (PMID 30951980)
- [mono-(2-ethylhexyl)phthalate co-treated with Tretinoin] results in decreased expression of INPP4B mRNA (PMID 36189433)
- Tretinoin inhibits the reaction [[Ascorbic Acid co-treated with beta-glycerophosphoric acid co-treated with Dexamethasone co-treated with INS protein] results in increased expression of PLIN1 mRNA] (PMID 32473317)
- Tretinoin inhibits the reaction [[Ascorbic Acid co-treated with beta-glycerophosphoric acid co-treated with Dexamethasone co-treated with INS protein] results in increased expression of PPARG mRNA] (PMID 32473317)
- Tretinoin inhibits the reaction [[Ascorbic Acid co-treated with beta-glycerophosphoric acid co-treated with Dexamethasone co-treated with INS protein] results in increased expression of SP7 mRNA] (PMID 32473317)
- [mono-(2-ethylhexyl)phthalate co-treated with Tretinoin] results in increased expression of INSC mRNA (PMID 36189433)
- [mono-(2-ethylhexyl)phthalate co-treated with Tretinoin] results in increased expression of IQCH mRNA (PMID 36189433)
- [bisphenol A co-treated with Tretinoin] results in decreased expression of IQSCHFP mRNA (PMID 30951980)
- [mono-(2-ethylhexyl)phthalate co-treated with Tretinoin] results in decreased expression of IQSEC3 mRNA (PMID 36189433)
- [mono-(2-ethylhexyl)phthalate co-treated with Tretinoin] results in decreased expression of IQUB mRNA (PMID 36189433)
- [mono-(2-ethylhexyl)phthalate co-treated with Tretinoin] results in decreased expression of IRS4 mRNA (PMID 36189433)
- [mono-(2-ethylhexyl)phthalate co-treated with Tretinoin] results in decreased expression of ISG15 mRNA (PMID 36189433)
- [bisphenol F co-treated with Tretinoin] results in increased expression of ISL2 mRNA (PMID 30951980)
- [bisphenol S co-treated with Tretinoin] results in decreased expression of ISLR mRNA (PMID 30951980)
- [bisphenol A co-treated with Tretinoin] results in decreased expression of ISM1 mRNA (PMID 30951980)
- [bisphenol S co-treated with Tretinoin] results in decreased expression of ISM1 mRNA (PMID 30951980)
- [bisphenol F co-treated with Tretinoin] results in decreased expression of ITGA1 mRNA (PMID 30951980)
- Tretinoin inhibits the reaction [RARA gene mutant form results in increased expression of ITGA2 mRNA] (PMID 10748128)
- [mono-(2-ethylhexyl)phthalate co-treated with Tretinoin] results in increased expression of ITGA3 mRNA (PMID 36189433)
- [mono-(2-ethylhexyl)phthalate co-treated with Tretinoin] results in decreased expression of ITGA4 mRNA (PMID 36189433)
- [bisphenol F co-treated with Tretinoin] results in decreased expression of ITGA5 mRNA (PMID 30951980)
- [bisphenol A co-treated with Tretinoin] results in decreased expression of ITGA8 mRNA (PMID 30951980)
- [bisphenol S co-treated with Tretinoin] results in decreased expression of ITGA8 mRNA (PMID 30951980)
- [bisphenol F co-treated with Tretinoin] results in decreased expression of ITGAV mRNA (PMID 30951980)
- Tretinoin inhibits the reaction [RARG gene mutant form results in increased expression of ITGB1 mRNA] (PMID 10748128)
- Tretinoin promotes the reaction [RARA gene mutant form results in decreased expression of ITGB1 mRNA] (PMID 10748128)
- [bisphenol A co-treated with Tretinoin] results in decreased expression of ITGB4 mRNA (PMID 30951980)
- [bisphenol F co-treated with Tretinoin] results in decreased expression of ITGB4 mRNA (PMID 30951980)
- [bisphenol S co-treated with Tretinoin] results in decreased expression of ITGB4 mRNA (PMID 30951980)
- Tretinoin inhibits the reaction [RARA gene mutant form results in increased expression of ITGB4 mRNA] (PMID 10748128)
- [bisphenol F co-treated with Tretinoin] results in decreased expression of ITGB5 mRNA (PMID 30951980)
- [mono-(2-ethylhexyl)phthalate co-treated with Tretinoin] results in decreased expression of ITIH3 mRNA (PMID 36189433)
- [mono-(2-ethylhexyl)phthalate co-treated with Tretinoin] results in increased expression of ITIH6 mRNA (PMID 36189433)
- [bisphenol S co-treated with Tretinoin] results in decreased expression of ITPKA mRNA (PMID 30951980)
- [mono-(2-ethylhexyl)phthalate co-treated with Tretinoin] results in increased expression of ITPKB mRNA (PMID 36189433)
- [bisphenol F co-treated with Tretinoin] results in decreased expression of ITPRIPL2 mRNA (PMID 30951980)
- [mono-(2-ethylhexyl)phthalate co-treated with Tretinoin] results in decreased expression of JAM2 mRNA (PMID 36189433)
- Tretinoin inhibits the reaction [RARA gene mutant form results in increased expression of JUN mRNA] (PMID 10748128)
- Tretinoin inhibits the reaction [RARA gene mutant form results in increased expression of JUN protein] (PMID 10748128)
- Tretinoin promotes the reaction [pevonedistat results in increased abundance of JUN protein] (PMID 22110742)
- [bisphenol F co-treated with Tretinoin] results in decreased expression of JUNB mRNA (PMID 30951980)
- [bisphenol S co-treated with Tretinoin] results in decreased expression of JUNB mRNA (PMID 30951980)
- Tretinoin affects the reaction [KAT2B protein binds to NR2C1 promoter] (PMID 17389641)
- [mono-(2-ethylhexyl)phthalate co-treated with Tretinoin] results in decreased expression of KAZALD1 mRNA (PMID 36189433)
- [mono-(2-ethylhexyl)phthalate co-treated with Tretinoin] results in decreased expression of KCNA1 mRNA (PMID 36189433)
- [mono-(2-ethylhexyl)phthalate co-treated with Tretinoin] results in increased expression of KCNA2 mRNA (PMID 36189433)
- [mono-(2-ethylhexyl)phthalate co-treated with Tretinoin] results in decreased expression of KCNC2 mRNA (PMID 36189433)
- [mono-(2-ethylhexyl)phthalate co-treated with Tretinoin] results in decreased expression of KCNE1 mRNA (PMID 36189433)
- [mono-(2-ethylhexyl)phthalate co-treated with Tretinoin] results in decreased expression of KCNG2 mRNA (PMID 36189433)
- [mono-(2-ethylhexyl)phthalate co-treated with Tretinoin] results in decreased expression of KCNH1 mRNA (PMID 36189433)
- [mono-(2-ethylhexyl)phthalate co-treated with Tretinoin] results in decreased expression of KCNH5 mRNA (PMID 36189433)
- [mono-(2-ethylhexyl)phthalate co-treated with Tretinoin] results in decreased expression of KCNIP2 mRNA (PMID 36189433)
- [bisphenol S co-treated with Tretinoin] results in decreased expression of KCNIP3 mRNA (PMID 30951980)
- [bisphenol S co-treated with Tretinoin] results in decreased expression of KCNJ12 mRNA (PMID 30951980)
- [mono-(2-ethylhexyl)phthalate co-treated with Tretinoin] results in increased expression of KCNJ5 mRNA (PMID 36189433)
- [bisphenol F co-treated with Tretinoin] results in decreased expression of KCNK1 mRNA (PMID 30951980)
- [bisphenol S co-treated with Tretinoin] results in decreased expression of KCNK1 mRNA (PMID 30951980)
- [mono-(2-ethylhexyl)phthalate co-treated with Tretinoin] results in decreased expression of KCNMB1 mRNA (PMID 36189433)
- [mono-(2-ethylhexyl)phthalate co-treated with Tretinoin] results in decreased expression of KCNMB4 mRNA (PMID 36189433)
- [mono-(2-ethylhexyl)phthalate co-treated with Tretinoin] results in decreased expression of KCNMB4OS2 mRNA (PMID 36189433)
- [mono-(2-ethylhexyl)phthalate co-treated with Tretinoin] results in decreased expression of KCNN2 mRNA (PMID 36189433)
- [mono-(2-ethylhexyl)phthalate co-treated with Tretinoin] results in decreased expression of KCNS2 mRNA (PMID 36189433)
- [bisphenol A co-treated with Tretinoin] results in decreased expression of KCNS3 mRNA (PMID 30951980)
- [mono-(2-ethylhexyl)phthalate co-treated with Tretinoin] results in decreased expression of KCNT1 mRNA (PMID 36189433)
- [mono-(2-ethylhexyl)phthalate co-treated with Tretinoin] results in decreased expression of KCNU1 mRNA (PMID 36189433)
- [bisphenol A co-treated with Tretinoin] results in decreased expression of KDELR3 mRNA (PMID 30951980)
- [bisphenol F co-treated with Tretinoin] results in decreased expression of KDELR3 mRNA (PMID 30951980)
- [bisphenol S co-treated with Tretinoin] results in decreased expression of KDELR3 mRNA (PMID 30951980)
- [mono-(2-ethylhexyl)phthalate co-treated with Tretinoin] results in decreased expression of KHDC1A mRNA (PMID 36189433)
- [mono-(2-ethylhexyl)phthalate co-treated with Tretinoin] results in decreased expression of KHDC1C mRNA (PMID 36189433)
- [mono-(2-ethylhexyl)phthalate co-treated with Tretinoin] results in decreased expression of KIRREL2 mRNA (PMID 36189433)
- AGN 193109 inhibits the reaction [Tretinoin results in increased expression of KITL mRNA] (PMID 16505366)
- [mono-(2-ethylhexyl)phthalate co-treated with Tretinoin] results in decreased expression of KLC3 mRNA (PMID 36189433)
- [mono-(2-ethylhexyl)phthalate co-treated with Tretinoin] results in increased expression of KLF14 mRNA (PMID 36189433)
- [bisphenol F co-treated with Tretinoin] results in decreased expression of KLF4 mRNA (PMID 30951980)
- [bisphenol F co-treated with Tretinoin] results in decreased expression of KLF5 mRNA (PMID 30951980)
- [mono-(2-ethylhexyl)phthalate co-treated with Tretinoin] results in decreased expression of KLK1 mRNA (PMID 36189433)
- [mono-(2-ethylhexyl)phthalate co-treated with Tretinoin] results in decreased expression of KNDC1 mRNA (PMID 36189433)
- [mono-(2-ethylhexyl)phthalate co-treated with Tretinoin] results in decreased expression of KREMEN2 mRNA (PMID 36189433)
- [mono-(2-ethylhexyl)phthalate co-treated with Tretinoin] results in decreased expression of KRT1 mRNA (PMID 36189433)
- Tretinoin promotes the reaction [RARA gene mutant form results in decreased expression of KRT10 mRNA] (PMID 10748128)
- [bisphenol F co-treated with Tretinoin] results in decreased expression of KRT15 mRNA (PMID 30951980)
- [bisphenol S co-treated with Tretinoin] results in decreased expression of KRT15 mRNA (PMID 30951980)
- [mono-(2-ethylhexyl)phthalate co-treated with Tretinoin] results in increased expression of KRT15 mRNA (PMID 36189433)
- [mono-(2-ethylhexyl)phthalate co-treated with Tretinoin] results in decreased expression of KRT17 mRNA (PMID 36189433)
- [bisphenol F co-treated with Tretinoin] results in decreased expression of KRT18 mRNA (PMID 30951980)
- [bisphenol F co-treated with Tretinoin] results in decreased expression of KRT19 mRNA (PMID 30951980)
- [mono-(2-ethylhexyl)phthalate co-treated with Tretinoin] results in increased expression of KRT19 mRNA (PMID 36189433)
- Tretinoin inhibits the reaction [RARA gene mutant form results in decreased expression of KRT19 mRNA] (PMID 10748128)
- [mono-(2-ethylhexyl)phthalate co-treated with Tretinoin] results in decreased expression of KRT42 mRNA (PMID 36189433)
- Tretinoin promotes the reaction [RARA gene mutant form results in decreased expression of KRT6 mRNA] (PMID 10748128)
- [bisphenol F co-treated with Tretinoin] results in decreased expression of KRT7 mRNA (PMID 30951980)
- [bisphenol S co-treated with Tretinoin] results in decreased expression of KRT7 mRNA (PMID 30951980)
- [bisphenol F co-treated with Tretinoin] results in decreased expression of KRT8 mRNA (PMID 30951980)
- [bisphenol A co-treated with Tretinoin] results in decreased expression of KRTCAP2 mRNA (PMID 30951980)
- [bisphenol F co-treated with Tretinoin] results in decreased expression of KRTCAP2 mRNA (PMID 30951980)
- [bisphenol S co-treated with Tretinoin] results in decreased expression of KRTCAP2 mRNA (PMID 30951980)
- [mono-(2-ethylhexyl)phthalate co-treated with Tretinoin] results in decreased expression of KY mRNA (PMID 36189433)
- [bisphenol F co-treated with Tretinoin] results in decreased expression of LAD1 mRNA (PMID 30951980)
- [mono-(2-ethylhexyl)phthalate co-treated with Tretinoin] results in decreased expression of LAMA3 mRNA (PMID 36189433)
- [mono-(2-ethylhexyl)phthalate co-treated with Tretinoin] results in increased expression of LAMA4 mRNA (PMID 36189433)
- [bisphenol F co-treated with Tretinoin] results in decreased expression of LAMA5 mRNA (PMID 30951980)
- [bisphenol F co-treated with Tretinoin] results in decreased expression of LAMB1 mRNA (PMID 30951980)
- [bisphenol S co-treated with Tretinoin] results in decreased expression of LAMB1 mRNA (PMID 30951980)
- [bisphenol F co-treated with Tretinoin] results in decreased expression of LAMC1 mRNA (PMID 30951980)
- [bisphenol A co-treated with Tretinoin] results in decreased expression of LAMC2 mRNA (PMID 30951980)
- [bisphenol F co-treated with Tretinoin] results in decreased expression of LAMC2 mRNA (PMID 30951980)
- [bisphenol S co-treated with Tretinoin] results in decreased expression of LAMC2 mRNA (PMID 30951980)
- [mono-(2-ethylhexyl)phthalate co-treated with Tretinoin] results in decreased expression of LAMC2 mRNA (PMID 36189433)
- [mono-(2-ethylhexyl)phthalate co-treated with Tretinoin] results in decreased expression of LAMP5 mRNA (PMID 36189433)
- [mono-(2-ethylhexyl)phthalate co-treated with Tretinoin] results in increased expression of LARP6 mRNA (PMID 36189433)
- [mono-(2-ethylhexyl)phthalate co-treated with Tretinoin] results in increased expression of LBHD2 mRNA (PMID 36189433)
- [bisphenol A co-treated with Tretinoin] results in decreased expression of LDLRAD4 mRNA (PMID 30951980)
- [bisphenol F co-treated with Tretinoin] results in decreased expression of LDLRAD4 mRNA (PMID 30951980)
- [bisphenol S co-treated with Tretinoin] results in decreased expression of LDLRAD4 mRNA (PMID 30951980)
- [mono-(2-ethylhexyl)phthalate co-treated with Tretinoin] results in decreased expression of LDLRAD4 mRNA (PMID 36189433)
- [mono-(2-ethylhexyl)phthalate co-treated with Tretinoin] results in increased expression of LEFTY1 mRNA (PMID 36189433)
- [mono-(2-ethylhexyl)phthalate co-treated with Tretinoin] results in increased expression of LEPR mRNA (PMID 36189433)
- [bisphenol F co-treated with Tretinoin] results in decreased expression of LGALS1 mRNA (PMID 30951980)
- [bisphenol S co-treated with Tretinoin] results in decreased expression of LHFPL2 mRNA (PMID 30951980)
- [mono-(2-ethylhexyl)phthalate co-treated with Tretinoin] results in decreased expression of LHX1 mRNA (PMID 36189433)
- [mono-(2-ethylhexyl)phthalate co-treated with Tretinoin] results in increased expression of LHX2 mRNA (PMID 36189433)
- [NR5A1 protein co-treated with LIF protein co-treated with 8-Bromo Cyclic Adenosine Monophosphate co-treated with Tretinoin] results in increased abundance of Progesterone (PMID 21610156)
- [mono-(2-ethylhexyl)phthalate co-treated with Tretinoin] results in increased expression of LIMS2 mRNA (PMID 36189433)
- [bisphenol F co-treated with Tretinoin] results in increased expression of LIN28A mRNA (PMID 30951980)
- [mono-(2-ethylhexyl)phthalate co-treated with Tretinoin] results in decreased expression of LIN7A mRNA (PMID 36189433)
